Curated chemical-gene interactions, Comparative Toxicogenomics Database
Organism: organism not stated

The compound results in decreased activity of protein:
- ACHE (PMID 21237238)

Compound: dicrotophos (MeSH C000944)
